MNXR96966: reaction in the MetaNetX namespace

Reaction: 4 Ferrocytochrome + O2 = 4 Ferricytochrome c + 2 H2O
Not balanced or not checked.

The same reaction in each source database:
- BiGG CYO1b: H2O H2O + 2 Ferricytochrome c C42H52FeN8O6S2 = 0.5 O2 O2 + 2 Ferrocytochrome c C42H53FeN8O6S2
